EZH2: pathway-derived functional interactions
Reactome functional interaction network. Organism: Homo sapiens.

- EZH2 acts on [catalysis, same complex, shared input] H3-3A, H3C1, H3C15, H4C1.
- EZH2 is acted on by [activation, same complex] HDAC3, NCOR1.
- EZH2 is acted on by [activation] GPS2, HOXA1, NCOR2, TBL1X, TBL1XR1.
- EZH2 is acted on by [catalysis, shared input] ASH2L, DPY30, KDM6A, KMT2C, KMT2D, NCOA6, PAGR1, PAXIP1, RBBP5, WDR5.
- EZH2 is acted on by [expression control, same complex, shared input] E2F6.
- EZH2 is acted on by [expression control, same complex] CTCF.
- EZH2 is acted on by [expression control, shared input] EP300.
- EZH2 is acted on by [expression control] CHD2, E2F1, E2F4, FOSL2, FOXA1, FOXA2, HDAC2, HEY1, HNF4A, HNF4G, JUND, RAD21, SP1, TCF7L2, TP53, ZBTB33.
- EZH2 is functionally linked, without direction, to [predicted, same complex] HDAC1.
- EZH2 is functionally linked, without direction, to [same complex, shared input] CBX1, DAXX, DNMT1, DNMT3A, DNMT3B, EED, EPC1, PML, RBBP4, RBBP7, SUZ12, TFDP1.
- EZH2 is functionally linked, without direction, to [same complex] AEBP2, AJUBA, JARID2, MTF2, PCGF2, PHF1, PHF19, RARA, RARB, RARG, RXRA, YY1.
- EZH2 is functionally linked, without direction, to [shared input] CREBBP, NCOA3, PAX6, POLR2A, POLR2B, POLR2C, POLR2D, POLR2E, POLR2F, POLR2G, POLR2H, POLR2I, POLR2J, POLR2K, POLR2L.
- EZH2 is inhibited by (-) [inhibition] TRIM28.